Regulator: EPC1 (enhancer of polycomb 1)
Species: Homo sapiens
Database: CollecTRI2
Regulator class: candidate transcription cofactor
Content: signed links from curated resources and from text mining of abstracts (ExTRI2); counts in brackets are statements of an increase or a decrease

Activated targets (7):
- KAT5 (lysine acetyltransferase 5): ExTRI2; PMID 28108589
- BCL2 (BCL2 apoptosis regulator): ExTRI2; PMID 26350215
- AKT1 (AKT serine/threonine kinase 1): ExTRI2; PMID 25755723
- RELA (RELA proto-oncogene, NF-kB subunit): ExTRI2; PMID 25755723
- MYOG (myogenin): ExTRI2; PMID 17192267
- BIRC5 (baculoviral IAP repeat containing 5): ExTRI2; PMID 26350215
- TAGLN (transgelin): ExTRI2; PMID 22398275

Repressed targets (2):
- CDH1 (cadherin 1): ExTRI2 (0 up, 3 down); PMID 34841830
- VIM (vimentin): ExTRI2 (1 up, 1 down); PMID 34841830

Targets with no sign in the literature, given a positive sign by the database's default rules (1):
- SERPINF1 (serpin family F member 1): ExTRI2; PMID 16769783
